acteoside
Danio rerio, Comparative Toxicogenomics Database, MeSH C058956

Interactions in context:
- acteoside inhibits the reaction [Oxidopamine results in decreased activity of CAT protein] (PMID 29906474)
- acteoside inhibits the reaction [Oxidopamine results in decreased expression of GCLC mRNA] (PMID 29906474)
- acteoside inhibits the reaction [Oxidopamine results in decreased expression of GCLM mRNA] (PMID 29906474)
- [acteoside co-treated with Oxidopamine] results in increased expression of HMOX1 mRNA (PMID 29906474)
- acteoside inhibits the reaction [Oxidopamine results in decreased expression of HMOX1 mRNA] (PMID 29906474)
- acteoside inhibits the reaction [Oxidopamine results in decreased expression of NFE2L2A mRNA] (PMID 29906474)

Effects on cell and tissue processes:
- acteoside inhibits the reaction [Oxidopamine results in increased cell death], in Diencephalon, Dopaminergic Neurons (PMID 29906474)
- acteoside affects the reaction [Oxidopamine results in decreased glutathione peroxidase activity] (PMID 29906474)
- acteoside inhibits the reaction [Oxidopamine results in increased lipid catabolic process] (PMID 29906474)
- acteoside inhibits the reaction [Oxidopamine results in decreased locomotion involved in locomotory behavior] (PMID 29906474)
- acteoside inhibits the reaction [Oxidopamine results in decreased superoxide dismutase activity] (PMID 29906474)
- acteoside inhibits the reaction [Oxidopamine results in decreased swimming behavior] (PMID 29906474)
